Vitamin B2 metabolism in Homo sapiens
Subsystem of Recon 2, a genome-scale metabolic model of Homo sapiens, version 2.04. It holds 7 reactions and 9 genes.

reaction | equation | compartment | EC | gene rule | PMID
FADDP: FAD diphosphatase | H2O + FAD => 2 H+ + AMP + FMN | cytosol | 3.6.1.9 | (ENPP1) or (ENPP3) | 1315502
ACP1_FMN_: acid phosphatase (FMN) | H2O + FMN => phosphate + Riboflavin | cytosol | 3.1.3.2 | (ACP1) or (ACP1) or (ACP1) or (ACP3) or (ACP6) or (ACP5) | 8522318
RBFK: riboflavin kinase | ATP + Riboflavin => ADP + H+ + FMN | cytosol | 2.7.1.26 | RFK | -
FMNAT: FMN adenylyltransferase | ATP + H+ + FMN => Diphosphate + FAD | cytosol | 2.7.7.2 | (FLAD1) or (FLAD1) | 16643857, 17049878
RE3347C: RE3347 | H+ + NADH + FAD <=> NAD+ + FADH2 | cytosol | 1.5.1.29 | - | 10620517
FADDPle: FAD diphosphatase | H2O + FAD => 2 H+ + AMP + FMN | extracellular space | 3.6.1.18, 3.6.1.9 | ENPP1 | -
FERO: ferroxidase | O2 + 4 H+ + 4 Fe2+ => 2 H2O + 4 Fe3+ | cytosol | 1.16.3.1 | HEPH | -

Genes: ACP1, ACP3, ACP6, ACP5, ENPP1, ENPP3, FLAD1, RFK, HEPH